Organism: Homo sapiens
Source: UniProt family, family

Members (7):
- P2RX1, P2RX2, P2RX3, P2RX4, P2RX5, P2RX6, P2RX7

Category: P2X receptor